RHEA:52860: a short-chain fatty acid + ATP + CoA = a short-chain fatty acyl-CoA + AMP + diphosphate

Left side:
- a short-chain fatty acid [short-chain fatty acid anion]: CHEBI:58951; formula CO2R, charge -1; SMILES *C(=O)[O-]
- ATP [ATP(4−)]: CHEBI:30616; formula C10H12N5O13P3, charge -4; SMILES Nc1ncnc2c1ncn2[C@@H]1O[C@H](COP(=O)([O-])OP(=O)([O-])OP(=O)([O-])[O-])[C@@H](O)[C@H]1O
- CoA [coenzyme A(4−)]: CHEBI:57287; formula C21H32N7O16P3S, charge -4; SMILES CC(C)(COP(=O)([O-])OP(=O)([O-])OC[C@H]1O[C@@H](n2cnc3c(N)ncnc32)[C@H](O)[C@@H]1OP(=O)([O-])[O-])[C@@H](O)C(=O)NCCC(=O)NCCS
Right side:
- a short-chain fatty acyl-CoA [short chain fatty acyl-CoA(4−)]: CHEBI:137040; formula C22H31N7O17P3SR, charge -4; SMILES *C(=O)SCCNC(=O)CCNC(=O)[C@H](O)C(C)(C)COP(=O)([O-])OP(=O)([O-])OC[C@H]1O[C@@H](n2cnc3c(N)ncnc32)[C@H](O)[C@@H]1OP(=O)([O-])[O-]
- AMP [adenosine 5'-monophosphate(2−)]: CHEBI:456215; formula C10H12N5O7P, charge -2; SMILES Nc1ncnc2c1ncn2[C@@H]1O[C@H](COP(=O)([O-])[O-])[C@@H](O)[C@H]1O
- diphosphate [diphosphate(3−)]: CHEBI:33019; formula HO7P2, charge -3; SMILES O=P([O-])([O-])OP(=O)([O-])O
Reaction SMILES (left to right): *C(=O)[O-].NC1=NC=NC2=C1N=CN2[C@@H]1O[C@H](COP(=O)([O-])OP(=O)([O-])OP(=O)([O-])[O-])[C@@H](O)[C@H]1O.CC(C)(COP(=O)([O-])OP(=O)([O-])OC[C@H]1O[C@@H](N2C=NC3=C2N=CN=C3N)[C@H](O)[C@@H]1OP(=O)([O-])[O-])[C@@H](O)C(=O)NCCC(=O)NCCS>>*C(=O)SCCNC(=O)CCNC(=O)[C@H](O)C(C)(C)COP(=O)([O-])OP(=O)([O-])OC[C@H]1O[C@@H](N2C=NC3=C2N=CN=C3N)[C@H](O)[C@@H]1OP(=O)([O-])[O-].NC1=NC=NC2=C1N=CN2[C@@H]1O[C@H](COP(=O)([O-])[O-])[C@@H](O)[C@H]1O.O=P([O-])([O-])OP(=O)([O-])O
Status: approved, chemically balanced.
Gene Ontology function: GO:0031955 short-chain fatty acid-CoA ligase activity
Specific form of: a fatty acid + ATP + CoA = a fatty acyl-CoA + AMP + diphosphate (RHEA:38883)
General form of 9 reaction(s):
- propanoate + ATP + CoA = propanoyl-CoA + AMP + diphosphate (RHEA:20373)
- pentanoate + ATP + CoA = pentanoyl-CoA + AMP + diphosphate (RHEA:46168)
- butanoate + ATP + CoA = butanoyl-CoA + AMP + diphosphate (RHEA:46172)
- 2-methylpropanoate + ATP + CoA = 2-methylpropanoyl-CoA + AMP + diphosphate (RHEA:46176)
- 2-methylbutanoate + ATP + CoA = 2-methylbutanoyl-CoA + AMP + diphosphate (RHEA:46180)
- 3-methylbutanoate + ATP + CoA = 3-methylbutanoyl-CoA + AMP + diphosphate (RHEA:46184)
- 4-methylpentanoate + ATP + CoA = 4-methylpentanoyl-CoA + AMP + diphosphate (RHEA:66988)
- 3-methylpentanoate + ATP + CoA = 3-methylpentanoyl-CoA + AMP + diphosphate (RHEA:66992)
- 2-methylpentanoate + ATP + CoA = 2-methylpentanoyl-CoA + AMP + diphosphate (RHEA:66996)

Literature: PMID:15213221
